Enzyme: PRKCB (protein kinase C beta)
Species: Homo sapiens
Database: iPTMnet

Substrates (phosphorylation sites) (61):
- AKT1 (AKT serine/threonine kinase 1): S473 (neXtProt); PMID 10874027, 19686698
- ANXA1 (annexin A1): S27 (SIGNOR); PMID 24103589
- ANXA2 (annexin A2): S2 (HPRD); S20 (HPRD); S26 (neXtProt); PMID 20068231, 8898866, 18412141
- BTK (Bruton tyrosine kinase): S180 (HPRD); S180 (neXtProt); S180 (SIGNOR); PMID 11598012
- C5AR1 (complement C5a receptor 1): S334 (SIGNOR); PMID 17145764
- CARD11 (caspase recruitment domain family member 11): S559 (neXtProt); S644 (neXtProt); S652 (neXtProt); PMID 16356855
- CASR (calcium sensing receptor): T888 (HPRD); T888 (SIGNOR); PMID 12356761, 9694886
- CD5 (CD5 molecule): T434 (HPRD); T436 (HPRD); T434 (SIGNOR); T436 (SIGNOR); PMID 11123317
- CHAT (choline O-acetyltransferase): S464 (HPRD); S465 (HPRD); S558 (HPRD); S594 (HPRD); T373 (HPRD); S346 (HPRD); S347 (HPRD); S440 (HPRD); S476 (HPRD); T255 (HPRD); S464 (SIGNOR); S465 (SIGNOR); S558 (SIGNOR); S594 (SIGNOR); T373 (SIGNOR); PMID 15381704, 12486117
- CYTH2 (cytohesin 2): S392 (HPRD); S391 (HPRD); S392 (SIGNOR); PMID 10531036
- DAB2 (DAB adaptor protein 2): S24 (HPRD); PMID 10542228
- EEF1A2 (eukaryotic translation elongation factor 1 alpha 2): S53 (neXtProt); PMID 20923971
- EIF4E (eukaryotic translation initiation factor 4E): S209 (HPRD); PMID 8662663
- EIF6 (eukaryotic translation initiation factor 6): T234 (HPRD); T215 (HPRD); S235 (neXtProt); S235 (SIGNOR); PMID 14654845, 21665150
- EPB41 (erythrocyte membrane protein band 4.1): S312 (HPRD); PMID 15611095
- EWSR1 (EWS RNA binding protein 1): S266 (SIGNOR); PMID 9341188
- GAP43 (growth associated protein 43): S41 (HPRD); PMID 2140056, 8694767
- GJA1 (gap junction protein alpha 1): S368 (HPRD); PMID 10871288
- GRIN2B (glutamate ionotropic receptor NMDA type subunit 2B): S1303 (HPRD); S1323 (HPRD); PMID 11306676, 12147342, 8940188
- GRM5 (glutamate metabotropic receptor 5): S840 (HPRD); PMID 15894802
- GSK3A (glycogen synthase kinase 3 alpha): S21 (HPRD); S21 (SIGNOR); PMID 11035810, 11749387, 11884598, 12054501, 18691976, 19413330
- HABP4 (hyaluronan binding protein 4): T354 (HPRD); T375 (HPRD); T354 (SIGNOR); T375 (SIGNOR); PMID 14699138
- IBTK (inhibitor of Bruton tyrosine kinase): S1200 (SIGNOR); S1203 (SIGNOR); PMID 21482705
- ILF3 (interleukin enhancer binding factor 3): S647 (neXtProt); S647 (SIGNOR); PMID 20870937
- IRS2 (insulin receptor substrate 2): S306 (neXtProt); S679 (neXtProt); PMID 23775122
- ITGB2 (integrin subunit beta 2): S745 (SIGNOR); T758 (SIGNOR); PMID 11700305
- ITGB7 (integrin subunit beta 7): T783 (HPRD); PMID 12682249
- KCNC4 (potassium voltage-gated channel subfamily C member 4): S15 (SIGNOR); S21 (SIGNOR); PMID 7993631, 9649584
- LASP1 (LIM and SH3 protein 1): S146 (SIGNOR); PMID 12571245
- LMNB1 (lamin B1): S395 (HPRD); S405 (HPRD); S405 (SIGNOR); PMID 20068231, 8034666
- MARCKS (myristoylated alanine rich protein kinase C substrate): S159 (HPRD); S163 (HPRD); S170 (HPRD); PMID 11930178, 18767875, 20068231, 8557118, 17287340, 18669648, 17322306, 18212344, 18578522, 18707149, 19413330, 19651622 and 3 more
- MSX2 (msh homeobox 2): T135 (neXtProt); T141 (neXtProt); PMID 22633971
- NCF1 (neutrophil cytosolic factor 1): S303 (neXtProt); S304 (neXtProt); S315 (neXtProt); S320 (neXtProt); S328 (neXtProt); S359 (neXtProt); S370 (neXtProt); S379 (neXtProt); S303 (SIGNOR); S304 (SIGNOR); S315 (SIGNOR); S320 (SIGNOR); S328 (SIGNOR); S359 (SIGNOR); S370 (SIGNOR); S379 (SIGNOR); PMID 12056906
- NFE2L2 (NFE2 like bZIP transcription factor 2): S40 (SIGNOR); PMID 12198130
- NOS3 (nitric oxide synthase 3): T495 (SIGNOR); PMID 24379783
- NRGN (neurogranin): S36 (HPRD); PMID 8080473
- OCLN (occludin): S340 (HPRD); S490 (neXtProt); PMID 11502742, 22438576
- ORAI1 (ORAI calcium release-activated calcium modulator 1): S27 (neXtProt); S30 (neXtProt); S27 (SIGNOR); S30 (SIGNOR); PMID 20534587
- PA2G4 (proliferation-associated 2G4): S363 (HPRD); T366 (HPRD); S363 (SIGNOR); T366 (SIGNOR); PMID 11325528, 20068231
- PEBP1 (phosphatidylethanolamine binding protein 1): S153 (HPRD); PMID 12551925, 14654844, 20068231, 20166139
- PIK3CG (phosphatidylinositol-4,5-bisphosphate 3-kinase catalytic subunit gamma): S582 (neXtProt); PMID 23824069
- PRKCB (protein kinase C beta): S16 (HPRD); T17 (HPRD); T635 (HPRD); S661 (SIGNOR); T642 (SIGNOR); S661 (UniProt); PMID 8327493, 10828076, 17115692
- PSEN1 (presenilin 1): S346 (SIGNOR); PMID 14576165
- PTPN11 (protein tyrosine phosphatase non-receptor type 11): S576 (HPRD); S576 (SIGNOR); PMID 11781100
- RAB11A (RAB11A, member RAS oncogene family): S177 (neXtProt); PMID 22188018
- RAF1 (Raf-1 proto-oncogene, serine/threonine kinase): S497 (SIGNOR); S619 (SIGNOR); PMID 8288587
- RB1 (RB transcriptional corepressor 1): S249 (neXtProt); S780 (neXtProt); S795 (neXtProt); T252 (neXtProt); T821 (neXtProt); PMID 11805327
- RIGI (RNA sensor RIG-I): S8 (neXtProt); T170 (neXtProt); PMID 22114345
- RPS6KB2 (ribosomal protein S6 kinase B2): S473 (neXtProt); S473 (SIGNOR); PMID 12529391
- RRAD (RRAD, Ras related glycolysis inhibitor and calcium channel regulator): S214 (HPRD); S257 (HPRD); S290 (HPRD); S299 (HPRD); PMID 9677319, 7876254
- SDC2 (syndecan 2): S187 (HPRD); S188 (HPRD); PMID 19901323, 9244383
- SHC1 (SHC adaptor protein 1): S36 (neXtProt); PMID 20685851
- STMN1 (stathmin 1): S25 (SIGNOR); S38 (SIGNOR); PMID 7637391, 9271428
- STXBP1 (syntaxin binding protein 1): S306 (HPRD); S313 (HPRD); PMID 12519779, 8631738, 12950453
- SYT6 (synaptotagmin 6): T283 (SIGNOR); T417 (SIGNOR); T418 (SIGNOR); PMID 16111671
- TFEB (transcription factor EB): S462 (neXtProt); S463 (neXtProt); S467 (neXtProt); S469 (neXtProt); PMID 23599343
- TNNI3 (troponin I3, cardiac type): S42 (SIGNOR); S44 (SIGNOR); T143 (SIGNOR); PMID 15769444, 17010989
- TOP2A (DNA topoisomerase II alpha): S29 (HPRD); S29 (SIGNOR); PMID 12569090, 18691976, 19007248, 19691289, 7499337
- TYR (tyrosinase): S523 (neXtProt); S527 (neXtProt); S523 (SIGNOR); S527 (SIGNOR); PMID 10347209
- VDR (vitamin D receptor): S51 (RLIMS-P); PMID 8392065
- VTN (vitronectin): S381 (HPRD); PMID 9030777
